Quinaldine degradation pathway (EAWAG Biocatalysis/Biodegradation Database)

Quinaldine (2-methylquinoline) is a derivative of the heterocyclic compound quinoline. It can be extracted from coal tar, prepared from aniline and paraldehyde (Skraup synthesis), or from aniline and crotonaldehyde (Doebner-von Miller Variation of the Skraup synthesis). It is harmful if swallowed or absorbed through the skin and may cause burns when in contact with skin or eyes.
Quinaldine can be utilized by Arthrobacter nitroguajacolicus Ru61a (formerly Arthrobacter ilicis) as a sole source of carbon and energy (Katja Parschat et al., 2007). The upper pathway involves the conversion of quinaldine to anthranilate via a gene cluster encoding quinaldine 4-oxidase (Qox) (Parschat et al., 2003), 1H-4-oxoquinaldine 3-monooxygenase (Moq), a 2,4-dioxygenase (Hod) catalyzing heterocyclic ring cleavage of 1H-3-hydroxy-4-oxoquinaldine to carbon monoxide and N-acetylanthranilate (Frerichs-Deeken et al., 2005), and an aryl-acylamidase that forms anthranilate and acetate. The lower pathway involves the mineralization of anthranilate via catechol formation and ortho ring cleavage.
The conjugative linear plasmid pAL1 in A. nitroguajacolicus Ru61a was found to contain the gene cluster responsible for the conversion of quinaldine to anthranilate (Overhage et al., 2005). It has also been reported in many Streptomyces spp., several Rhodococci and Mycobacteria, Planobispora rosea, the plant pathogen Clavibacter michiganensis, and a Terrabacter sp.
Organisms known to start this pathway: Arthrobacter nitroguajacolicus Ru61a.

Reactions in order from the starting compound:
1. Quinaldine + H2O + O2 => 1H-4-Oxoquinaldine + H2O2; catalysed by quinaldine 4-oxidase (EC 1.3.99.-); rule bt0166: 4-unsubstituted Quinoline derivative to Hydroquinolin-4-one derivative; reference: de Beyer A, Lingens F. Biol Chem Hoppe Seyler (1993) 374(2): 101-9.
2. 1H-4-Oxoquinaldine + H+ + NAD(P)H + O2 => 2-Methylquinoline-3,4-diol + NAD(P)+ + H2O; catalysed by 1H-4-oxoquinaldine 3-monooxygenase (EC 1.14.13.-); rule bt0401: Hydroquinolin-4-one derivative to Quinolin-3,4-diol derivative; reference: Hund HK, de Beyer A, Lingens F. Biol Chem Hoppe Seyler (1990) 371(10): 1005-8.
3. 2-Methylquinoline-3,4-diol + O2 => N-Acetylanthranilate + CO; catalysed by 1H-3-hydroxy-4-oxoquinaldine 2,4-dioxygenase (EC 1.13.11.48); rule bt0403: Quinolin-3,4-diol derivative to N-Acetylanthranilate derivative; reference: Bauer I, Max N, Fetzner S, Lingens F. Eur J Biochem (1996) 240(3): 576-83.
4. N-Acetylanthranilate + H2O => 2-Aminobenzoate + Acetate; catalysed by N-acetylanthranilate amidase (EC 3.5.1.13); rule bt0067: secondary Amide to Carboxylate + primary Amine; reference: Kolkenbrock S, Parschat K, Beermann B, Hinz HJ, Fetzner S. J Bacteriol (2006) 188(24): 8430-40.

Text map:
                            Quinaldine
                Arthrobacter nitroguajacolicus Ru61a
                            and others
                                |
                                |
                                | quinaldine
                                | 4-oxidase
                                |
                                v
                       1H-4-Oxoquinaldine
                                |
                                |
                                | 1H-4-oxoquinaldine
                                | 3-monooxygenase
                                |
                                v
	            2-Methylquinoline-3,4-diol
                                |
                                |
                                | 1H-3-hydroxy-4-oxoquinaldine
                                | 2,4-dioxygenase
                                |
                                v
	              N-Acetylanthranilate
                                |
                                |
                                | N-acetylanthranilate
                                | amidase
                                |
                                v
                         2-Aminobenzoate
                                |
                                |
                                |
                                v
                              to the
                         2-Aminobenzoate
                             pathway